Oncogenic activity of Bacteroides fragilis and Salmonella enterica
The Four Horsemen in Colon Cancer. Marco Antonio Hernández-Luna, et al. J Oncol. 2019;2019:5636272. PMC6791268, Figure 2

Oncogenic activity of Bacteroides fragilis and Salmonella enterica. (a) Enterotoxigenic Bacteroides fragilis (ETBF) stimulates carcinogenesis in colonic epithelium through the BFT toxin. This toxin leads to an increase in reactive oxygen species (ROS) by inducing spermine oxidase expression via c-Myc. Likewise, BFT cuts E-cadherin, thus activating β catenin which stimulates cellular proliferation. BFT also modulates the host's immune response by promoting Treg lymphocytes to polarize the response to Th17 lymphocytes, thus increasing IL-17 secretion which in turn, activates NF-κB in the colonic epithelium; this results in the secretion of the chemokines CXCL1, CXCL2 and CXCL5 that recruit MDSC, thus favoring evasion from the immune response. The presence of ETBF has also been associated with STAT3 activation. (b). Salmonella enterica releases two proteins that promote carcinogenesis: the typhoid toxin that induces cellular proliferation, and the AvrA protein that is internalized via the Type 3 Secretion System(T3SS). AvrA activates the β catenin and STAT3 pathways, and also causes the acetylation of p53. Additionally, Salmonella enterica leads to the activation of the MAPK/AKT pathway. The activation of these pathways promotes an increase in proliferation and cellular differentiation, and decreases apoptosis.

Text mining of the figure suggests these Homo sapiens genes: STAT3, SMO, CDH1, CTNNB1, CXCL2, CXCL1, CXCL5
